Curated chemical-gene interactions, Comparative Toxicogenomics Database
Organism: Oryzias melastigma

The compound affects the expression of protein:
- AARS1, AHCY, ALDH1A2, ANXA13, ANXA4, APOA1, ATP6V0D1, C3-1, CCT8, CKBB, CNDP2, DLAT, DPYL5, DPYSL2, ENO1, ESD, FABP7, HGD, KRT18, KRT5, KRT6, KRT8, LAM, MAT2AL, PDHA1, PRDX4, PRDX6, PSMA1, RHOA, SOD1, YWHAE1, YWHAQ (PMID 21458406)

Compound: Mercuric Chloride (MeSH D008627)
